Relations of Homo sapiens GSX2 in Comparative Toxicogenomics Database, through Pathway Commons
Pathway Commons computed the links between genes from records about chemicals. Many just mean that two genes share a chemical or a treatment in the cited papers.

GSX2 is affected by CGP 52608 [PMID 28238834]; aflatoxin B1 [PMID 27153756]; benzo[a]pyrene [PMID 27901495]; bisphenol A [PMID 31601247]; fonofos [PMID 22847954]; parathion [PMID 22847954]; terbufos [PMID 22847954]; valproic acid [PMID 29154799].
GSX2 is in a complex with RORA.